Organism: Rhodococcus opacus B4
Source: RegPrecise 3
Regulator type: Transcription factor
Regulation mode: repressor
Size: 16 genes in 6 operons
Method: comparative genomics reconstruction; positions are relative to the first gene's start codon

Regulated operons:
Operon rpmB2-rpmG2-rpsN2-rpsR2
  Sites: TTTCGATAACGATTGTCATTA at -116 (score 5.7); TGTCGAAAATGATTGTCATCA at -62 (score 5.8)
  rpmB2 (ROP_56810): LSU ribosomal protein L28p
  rpmG2 (ROP_56800): LSU ribosomal protein L33p
  rpsN2 (ROP_56790): SSU ribosomal protein S14p (S29e)
  rpsR2 (ROP_56780): SSU ribosomal protein S18p
Operon znuC2
  Site: TAACGATAATGATTGTCGTAA at -8 (score 5.7)
  znuC2 (ROP_22690): Zinc ABC transporter, ATP-binding protein ZnuC
Operon rpmJ2-rpmF2
  Site: TAACGACAATCGTTTTCAATA at -30 (score 5.8)
  rpmJ2 (ROP_04730): LSU ribosomal protein L36
  rpmF2 (ROP_04720): LSU ribosomal protein L32p
Operon znuA-znuC-znuB
  Site: CAACGGTAACGGTTTCCAATA at -28 (score 5)
  znuA (ROP_44070): Zinc ABC transporter, periplasmic-binding protein ZnuA
  znuC (ROP_44060): Zinc ABC transporter, ATP-binding protein ZnuC
  znuB (ROP_44050): Zinc ABC transporter, inner membrane permease protein ZnuB
Operon znuB2-ROP_22710-znuA2-nfa23280
  Sites: CTTTGACAACCGTTTGCAAAA at -47 (score 4.6); TTACGACAATCATTATCGTTA at -31 (score 5.7)
  znuB2 (ROP_22700): Zinc ABC transporter, inner membrane permease protein ZnuB
  ROP_22710: WD40/YVTN repeat-like-containing domain
  znuA2 (ROP_22720): Zinc ABC transporter, periplasmic-binding protein ZnuA
  nfa23280 (ROP_22730): WD40/YVTN repeat-like-containing domain
Operon yciC-rpmE2
  Site: TGATGACAATCATTTTCGACA at -56 (score 5.8)
  yciC (ROP_56820): Putative metal chaperone, involved in Zn homeostasis, GTPase of COG0523 family
  rpmE2 (ROP_56830): LSU ribosomal protein L31p

Regulon: Zur regulon
Biological process: Zinc homeostasis
Effector: Zinc ion, (Zn2+)
Regulator family: FUR
Regulator locus tag: ROP_09430
Regulog: Zur - Nocardiaceae
